Dihydrotestosterone
Mus musculus, Comparative Toxicogenomics Database, MeSH D013196

Dihydrotestosterone results in increased expression of mRNA:
- Alyref, Bcar1, Bcl2l1, Bub1b, Cacybp, Ccna2, Ccnb1, Ccnb2, Ccnd1, Ccne1, Cdc20, Dgcr6, Dynll1, Egr1, Gpi1, Gtf2i, Hmgn1, Hsp90ab1, Klf3, Krt19, Lama5, Mapk14, Mcm5, Pa2g4, Pea15a, Phgdh, Phlda1, Pura, Rab2a, Rad21, Rarg, Spp1, Ssrp1, Thbs1, Tle5, Tubb4a, Ywhah (PMID 17023530)
- Alpl, Bglap, Col1a1, Tgfb1 (PMID 17898587)
- Fasn, Lpl, Pparg, Srebf2 (PMID 16990341)
- Ar, Myh2, Myod1 (PMID 12960001)
- Mtor, Pik3r1 (PMID 36822333)
- Dbi (PMID 16963002)
- Fshb (PMID 16675544)
- Gli1 (PMID 29367455)
- Gpx5 (PMID 8469239)
- Lcn5 (PMID 16740652)
- Mafb (PMID 35951760)
- Srd5a2 (PMID 15056816)

Dihydrotestosterone results in decreased expression of mRNA:
- App, Col6a1, Csf1, Csnk2a1, Ctcf, Ctnna1, Ctsl, Cux2, F2r, Fgfr1, Fst, Fzd6, Gjb3, Hsp90ab1, Igf1, Igfbp6, Itgb1, Nucb1, Pdia4, Pim1, Pltp, Postn, Pou2f1, Ppm1a, Prnp, Rad23b, Rad50, Sdc3, Serpinb6a, Stx2, Tob1, Tsg101, Zfhx3 (PMID 17023530)
- Cebpa, Pparg (PMID 12960001)
- Cyp51, Hmgcr (PMID 29367455)
- Ar (PMID 15056816)
- Cst8 (PMID 16837735)
- Star (PMID 14630719)

Dihydrotestosterone results in increased expression of protein:
- Fosl1, Orm1, Orm2, Phex, Prl2c3, Slc2a1, Vegfa (PMID 20025956)
- Ar, Myh2, Myod1 (PMID 12960001)
- Mif, S100a11 (PMID 16751997)
- Cst8 (PMID 16837735)
- Egr1 (PMID 30974244)
- Mafb (PMID 35951760)
- MYH1E (PMID 39395682)

Dihydrotestosterone results in decreased phosphorylation of protein:
- Acaca, Acacb, Prkaa1, Prkaa2 (PMID 16990341)

Dihydrotestosterone results in decreased activity of protein:
- Cat, Sod2 (PMID 16682413)
- Nfe2l2 (PMID 30114225)

Dihydrotestosterone results in decreased expression of protein:
- Cebpa, Pparg (PMID 12960001)
- Lhb (PMID 10709760)

Dihydrotestosterone binds to protein:
- Ar (PMID 12805653)
- Esr1 (PMID 11162928)

Dihydrotestosterone results in increased activity of protein:
- Ar (PMID 11751618)
- Stat5b (PMID 30114225)

Dihydrotestosterone analog results in increased activity of:
- Casp3, Casp7 (PMID 17303658)

Dihydrotestosterone analog results in decreased activity of:
- Akt1 (PMID 17303658)

Dihydrotestosterone affects the localization of protein:
- Ar (PMID 36308879)

Dihydrotestosterone analog binds to:
- Ar (PMID 17303658)

Dihydrotestosterone affects the expression of protein:
- Fshb (PMID 10709760)

Interactions in context:
- AKR1C20 protein results in increased metabolism of Dihydrotestosterone (PMID 16508162)
- bisphenol A inhibits the reaction [Dihydrotestosterone binds to AR protein] (PMID 12805653)
- Cimetidine inhibits the reaction [Dihydrotestosterone binds to AR protein] (PMID 6835285)
- Dibutyl Phthalate promotes the reaction [Dihydrotestosterone results in decreased localization of AR protein] (PMID 36308879)
- Dihydrotestosterone binds to and results in increased activity of AR protein (PMID 14630719, 20937368)
- Fenitrothion inhibits the reaction [Dihydrotestosterone results in increased expression of AR protein] (PMID 35951760)
- hydroxyflutamide inhibits the reaction [Dihydrotestosterone results in decreased expression of AR mRNA] (PMID 15056816)
- methoxyacetic acid promotes the reaction [Dihydrotestosterone results in increased activity of AR protein] (PMID 12606434)
- nonylphenol inhibits the reaction [Dihydrotestosterone binds to AR protein] (PMID 12805653)
- Tamoxifen inhibits the reaction [Dihydrotestosterone binds to and results in increased activity of AR protein] (PMID 20937368)
- Dihydrotestosterone inhibits the reaction [Androgens deficiency results in decreased expression of AXIN2 mRNA] (PMID 29367455)
- [cypermethrin results in decreased susceptibility to Dihydrotestosterone] which results in decreased phosphorylation of CREB1 protein (PMID 30974244)
- Dihydrotestosterone inhibits the reaction [Androgens deficiency results in increased expression of CYB5A mRNA] (PMID 29367455)
- Dihydrotestosterone inhibits the reaction [Androgens deficiency results in increased expression of CYP21A1 mRNA] (PMID 29367455)
- Dihydrotestosterone inhibits the reaction [Androgens deficiency results in increased expression of DHCR24 mRNA] (PMID 29367455)
- [cypermethrin results in decreased susceptibility to Dihydrotestosterone] which results in decreased phosphorylation of EGFR protein (PMID 30974244)
- cypermethrin inhibits the reaction [Dihydrotestosterone results in increased expression of EGR1 mRNA] (PMID 30974244)
- cypermethrin inhibits the reaction [Dihydrotestosterone results in increased expression of EGR1 protein] (PMID 30974244)
- ESR1 protein affects the susceptibility to Dihydrotestosterone (PMID 22275727)
- Dihydrotestosterone inhibits the reaction [Androgens deficiency results in increased expression of FDPS mRNA] (PMID 29367455)
- FOXA2 protein inhibits the reaction [Dihydrotestosterone results in increased expression of LCN5 mRNA] (PMID 16740652)
- Dihydrotestosterone inhibits the reaction [Androgens deficiency results in increased expression of HSD17B7 mRNA] (PMID 29367455)
- Dihydrotestosterone inhibits the reaction [lipopolysaccharide, Escherichia coli O111 B4 results in increased secretion of IL6 protein] (PMID 31416231)
- Flutamide inhibits the reaction [Dihydrotestosterone inhibits the reaction [lipopolysaccharide, Escherichia coli O111 B4 results in increased secretion of IL6 protein]] (PMID 31416231)
- Dihydrotestosterone inhibits the reaction [Androgens deficiency results in decreased expression of LEF1 mRNA] (PMID 29367455)
- Dihydrotestosterone inhibits the reaction [Androgens deficiency results in decreased expression of LRP5 mRNA] (PMID 29367455)
- Fenitrothion inhibits the reaction [Dihydrotestosterone results in increased expression of MAFB mRNA] (PMID 35951760)
- Fenitrothion inhibits the reaction [Dihydrotestosterone results in increased expression of MAFB protein] (PMID 35951760)
- [cypermethrin results in decreased susceptibility to Dihydrotestosterone] which results in decreased phosphorylation of MAPK1 protein (PMID 30974244)
- [cypermethrin results in decreased susceptibility to Dihydrotestosterone] which results in decreased phosphorylation of MAPK3 protein (PMID 30974244)
- Estradiol inhibits the reaction [Dihydrotestosterone results in decreased phosphorylation of PRKAA1 protein] (PMID 16990341)
- Estradiol inhibits the reaction [Dihydrotestosterone results in decreased phosphorylation of PRKAA2 protein] (PMID 16990341)
- Dihydrotestosterone inhibits the reaction [Androgens deficiency affects the activity of PRKAR1A gene mutant form] (PMID 29367455)
- Dihydrotestosterone inhibits the reaction [[Androgens deficiency affects the activity of PRKAR1A gene mutant form] which results in increased secretion of Corticosterone] (PMID 29367455)
- Dihydrotestosterone inhibits the reaction [PRKAR1A gene mutant form results in increased susceptibility to Androgens deficiency] (PMID 29367455)
- Dihydrotestosterone inhibits the reaction [[PRKAR1A gene mutant form results in increased susceptibility to Androgens deficiency] which results in increased secretion of Corticosterone] (PMID 29367455)
- RDH9 protein results in increased chemical synthesis of Dihydrotestosterone (PMID 17270348)
- Dihydrotestosterone inhibits the reaction [Androgens deficiency results in decreased expression of RSPO3 mRNA] (PMID 29367455)
- Dihydrotestosterone inhibits the reaction [Androgens deficiency results in decreased expression of SHH mRNA] (PMID 29367455)
- Dihydrotestosterone results in decreased expression of and results in decreased activity of SOD2 protein (PMID 16682413)
- [cypermethrin results in decreased susceptibility to Dihydrotestosterone] which results in decreased phosphorylation of SRC protein (PMID 30974244)
- hydroxyflutamide inhibits the reaction [Dihydrotestosterone results in increased expression of SRD5A2 mRNA] (PMID 15056816)
- Dihydrotestosterone inhibits the reaction [Androgens deficiency results in decreased expression of WNT4 mRNA] (PMID 29367455)

Effects on cell and tissue processes:
- Dihydrotestosterone results in decreased apoptotic process, in Uterus, Epithelial Cells (PMID 8338788)
- Dihydrotestosterone results in increased male urethra development, in Embryo, Mammalian, Genitalia, Male, Tissues (PMID 35951760)
- Fenitrothion inhibits the reaction [Dihydrotestosterone results in increased male urethra development], in Embryo, Mammalian, Genitalia, Male, Tissues (PMID 35951760)
- Dexamethasone inhibits the reaction [Dihydrotestosterone affects myotube differentiation], in Muscle Cells, Cell Line (PMID 36822333)
- Dihydrotestosterone affects myotube differentiation, in Muscle Cells, Cell Line (PMID 36822333)
- Flutamide inhibits the reaction [Dihydrotestosterone affects myotube differentiation], in Muscle Cells, Cell Line (PMID 36822333)
- Dihydrotestosterone inhibits the reaction [[lipopolysaccharide, Escherichia coli O111 B4 results in increased nitric oxide biosynthetic process] which results in increased secretion of Nitric Oxide], in RAW 264.7 Cells (PMID 31416231)
- Flutamide inhibits the reaction [Dihydrotestosterone inhibits the reaction [[lipopolysaccharide, Escherichia coli O111 B4 results in increased nitric oxide biosynthetic process] which results in increased secretion of Nitric Oxide]], in RAW 264.7 Cells (PMID 31416231)
- Dihydrotestosterone affects regulation of androgen receptor signaling pathway, in Embryo, Mammalian, Genitalia, Male, Tissues (PMID 35951760)
- Fenitrothion inhibits the reaction [Dihydrotestosterone affects regulation of androgen receptor signaling pathway], in Embryo, Mammalian, Genitalia, Male, Tissues (PMID 35951760)
- [aristolochic acid I affects regulation of primary metabolic process] which affects the abundance of Dihydrotestosterone, in Testis (PMID 31009690)
